MNXR158242: Lipoprotein Lipase

Reaction: 1,2-Diacylglycerol-Chylomicron-Pool + Fatty-Acid-Chylomicron-Pool = Tags-Chylomicron-Pool + H2O
Not balanced or not checked.

The same reaction in each source database:
- BiGG HMR_0002 (Lipoprotein Lipase): 1,2-Diacylglycerol-Chylomicron-Pool + Fatty-Acid-Chylomicron-Pool = H2O H2O + Tags-Chylomicron-Pool
